Reaction: 1-14:0-2-lysophosphatidylcholine (MNXM1091648) + tetradecanoyl-CoA (MNXM1104283) = Phosphatidylcholine(14:0/14:0) (MNXM1093702) + CoA (MNXM727276)
Not balanced or not checked.
Compounds:
- 1-14:0-2-lysophosphatidylcholine (MNXM1091648; biggM:1agpc140)
- tetradecanoyl-CoA (MNXM1104283; chebi:57385), C35H58N7O17P3S, charge -4, SMILES CCCCCCCCCCCCCC(=O)SCCNC(=O)CCNC(=O)[C@H](O)C(C)(C)COP(=O)([O-])OP(=O)([O-])OC[C@H]1O[C@@H](N2C=NC3=C2N=CN=C3N)[C@H](O)[C@@H]1OP(=O)([O-])[O-]
- Phosphatidylcholine(14:0/14:0) (MNXM1093702; biggM:pc140)
- CoA (MNXM727276; chebi:57287), C21H32N7O16P3S, charge -4, SMILES CC(C)(COP(=O)([O-])OP(=O)([O-])OC[C@H]1O[C@@H](N2C=NC3=C2N=CN=C3N)[C@H](O)[C@@H]1OP(=O)([O-])[O-])[C@@H](O)C(=O)NCCC(=O)NCCS

The same reaction in each source database:
- BiGG: Coenzyme A + Phosphatidylcholine(14:0/14:0) = Tetradecanoyl-CoA (n-C14:0CoA) + 1-14:0-2-lysophosphatidylcholine

Names: 2-lysophosphatidylcholine O-acyl transferase (14:0/14:0)

Source identifiers: BiGG LPCAT_MYRS_MYRS_sn2_c
MetaNetX MNXR159295
